A KEGG ortholog group

## Pathways
Virion - Bacteriophages T4 and T7 (map03259)

## Functional classification
KEGG Orthology (KO) > Brite Hierarchies > Viral protein families > Viral proteins
Viral proteins > dsDNA viruses (phages) > Escherichia phage

Name of this ortholog: Autographiviridae tail tubular protein Gp11
KEGG ortholog K26944
Symbol: gp11

## References
Dunn JJ and Studier FW. Complete nucleotide sequence of bacteriophage T7 DNA and the locations of T7 genetic elements. J Mol Biol 166:477-535 (1983) PMID:6864790
Cuervo A et al. Structural characterization of the bacteriophage T7 tail machinery. J Biol Chem 288:26290-26299 (2013) PMID:23884409
